Reaction: ATP + L-Glutamate + 3-Cyano-L-alanine <-> ADP + Phosphate + L-gamma-Glutamyl-L-beta-cyanoalanine (SABIO-RK)

Escherichia coli: glutamate---cysteine ligase (EC 6.3.2.2), gshA (Q8X900), gshA (P0A6W9), gshA (P0A6X0). Source: Escherichia coli gamma-Glutamylcysteine Synthetase (PMID 11675389).
  L-Glutamate + ATP + 3-Cyano-L-alanine => Phosphate + L-gamma-Glutamyl-L-beta-cyanoalanine + ADP; cofactor Mn2+; recombinant; pH 8.2, 37 °C; concentration(ATP) 0.01 M, concentration(L-Glutamate) 0.025 M, concentration(Mn2+) 0.01 M, Km(3-Cyano-L-alanine) 2.8e-05 ± 4e-06 M, Vmax 40.56 ± 1.389 mol s^-1 g^-1
Escherichia coli: glutamate---cysteine ligase (EC 6.3.2.2), gshA (Q8X900), gshA (P0A6X0), gshA (P0A6W9). Source: Escherichia coli gamma-Glutamylcysteine Synthetase (PMID 11675389).
  3-Cyano-L-alanine + L-Glutamate + ATP => L-gamma-Glutamyl-L-beta-cyanoalanine + ADP + Phosphate; cofactor Mg2+; recombinant; pH 8.2, 37 °C; Km(3-Cyano-L-alanine) 0.00028 ± 3e-05 M, concentration(ATP) 0.01 M, Vmax 566.7 ± 38.89 mol s^-1 g^-1, concentration(L-Glutamate) 0.025 M, concentration(Mg2+) 0.025 M